Regulated entity: ASAP3
Type: protein
Organism: Homo sapiens
Identifier: Q8TDY4
Protein name: Arf-GAP with SH3 domain, ANK repeat and PH domain-containing protein 3

Curated causal relations that act on it:
- EGFR (Epidermal growth factor receptor) up-regulates the activity of ASAP3 by phosphorylation at Tyr34 (FAAKMPRyRGAALAR).
  Evidence (PMID 23776207; Homo sapiens, Hep-G2 cell): How ACAP4 regulates membrane dynamics and curvature in response to EGF stimulation is unknown. Here, we show that phosphorylation of the N-terminal region of ACAP4, named the Bin, Amphiphysin, and RSV161/167 (BAR) domain, at Tyr34 is necessary for EGF-elicited membrane remodeling.  EGF stimulation of cells causes phosphorylation of ACAP4 at Tyr34, which subsequently promotes ACAP4 homodimer curvature.
- STK26 (Serine/threonine-protein kinase 26) up-regulates the activity of ASAP3 by phosphorylation at Thr545 (HRFARRCtPEPQRLW).
  Evidence (PMID 28808054; Homo sapiens, HEK-293 cell): Here we show that MST4 phosphorylates ACAP4, an ARF6 GTPase-activating protein, at Thr545 Significantly, phosphorylation of Thr545 enables ACAP4 to interact with ezrin. Given the location of Thr545 between the GTPase-activating protein domain and the first ankyrin repeat, we reason that MST4 phosphorylation elicits a conformational change that enables ezrin-ACAP4 interaction.